Level of organisation: Molecular
Cell type: hepatocyte
Component: process fatty acid beta-oxidation (GO:0006635), object fatty acid (CHEBI:35366), action decreased
Upstream events: Activation, AhR; Inhibition, PPAR alpha; Decreased, DHB4/HSD17B4
Downstream events: Accumulation, Fatty acid; Increase, Liver steatosis

Name: Inhibition, Mitochondrial fatty acid beta-oxidation
Key event 451, AOP-Wiki

Part of:
- AhR activation leading to hepatic steatosis (AOP 57, as key event)
- NR1I3 (CAR) suppression leading to hepatic steatosis (AOP 58, as key event)
- NFE2L2/FXR activation leading to hepatic steatosis (AOP 61, as key event)